16,19-octacosadienal (cpd25302) in ModelSEED biochemistry

formula C28H52O, charge 0, mass 404.0; SMILES CCCCCCCC/C=C/C/C=C/CCCCCCCCCCCCCCC=O; InChIKey RRJPYCAXZIJEGI-OKLKQMLOSA-N

MetaCyc CPD-8468

Formed in:
- NADP + Octacosanol <=> NADPH + 5 H+ + 16,19-octacosadienal (rxn36133, EC 1.1.1.71)
- NAD + Octacosanol <=> NADH + 5 H+ + 16,19-octacosadienal (rxn36134, EC 1.1.1.71)
Consumed in:
- H2O + NADP + 2 H+ + 16,19-octacosadienal => NADPH + montanate (rxn36529, EC 1.2.1.5)
- H2O + NAD + 2 H+ + 16,19-octacosadienal => NADH + montanate (rxn36530, EC 1.2.1.5)